Caption: Proposed model: importance of the miR-30 regulatory effects in cardiomyocytes following DOX exposure. Upon DOX treatment, there seems to be an acute increase of GATA-6 expression in cardiomyocytes. GATA-6 is able to repress miR-30 family expression, resulting in DOX-induced miR-30 downregulation. In turn, the expression levels of miR-30 targets are upregulated. Three of the miR-30 target genes are involved in the complex catecholamine/adrenergic pathway. A correct equilibrium of members is crucial in this signaling cascade, as AC-cAMP-PKA activation promotes cardiomyocyte contraction, whereas Gi impairs contraction but protects against apoptosis via Phosphoinositide 3-kinase/Protein kinase B. In addition, miR-30 represses BNIP3L, which is involved in mitochondrial death. miR-30 expression seems to be essential in regulating mitochondrial apoptotic pathways and it is able to partially counteract DOX-induced toxicity. Solid lines: previously described mechanisms, dashed lines: novel mechanisms
Paper: Myocardial MiR-30 downregulation triggered by doxorubicin drives alterations in β-adrenergic signaling and enhances apoptosis. L Roca-Alonso, et al. Cell Death Dis. 2015 May;6(5):e1754. PMC4669718, F7
Pathway figure: Proposed model: importance of the miR-30 regulatory effects in cardiomyocytes following DOX exposure
